Roles of nucleus PRDX1 in the H2O2‐induced apoptosis
Peroxiredoxin 1 – an antioxidant enzyme in cancer. Chenbo Ding, et al. J Cell Mol Med. 2017 Jan;21(1):193-202. PMC5192802, F2

The roles of nucleus PRDX1 in the H2O2‐induced apoptosis. It is also known that PRDX1 functions as a chaperone in the form of oligomers, and molecular chaperone activities enhanced under oxidative stress conditions. PRDX1 oligomer directly interacts with the transcription factors including c‐Myc, NF‐κB and AR, and thus affects their bioactivities upon gene regulation, which in turn induces or suppresses cell death. In addition, p53 induces the expression of apoptosis factors such as Bak and Bax under oxidative stress conditions, and promotes the activation of caspases and p53‐dependent mitochondria apoptotic signalling pathway. Importantly, PRDX1 oligomer is an essential intermediate in H2O2‐induced activation of c‐Abl/MST1/FOXO signalling pathway and cell apoptosis through direct interaction with p53. Furthermore, it has been recognized that c‐Abl acts as a modulator of p53. PRDX1oli, PRDX1 oligomer.

Possible Homo sapiens genes, matched automatically to the figure's text: MST1, PRDX1, AR, BAX
Possible Mus musculus genes, matched automatically to the figure's text: Mst1, Prdx1, Ar, Myc, Bax
